Pathway figure: Synthesis of GDP-l-fucose and the role of FUT8 in core fucosylation
Paper: Advances in cancer research on FUT8 molecular mechanisms and clinical applications. Qiancheng Ma, et al. Int J Surg. 2025 Sep;111(9). PMC12430889, F1

Caption: Synthesis of GDP-l-fucose and the role of FUT8 in core fucosylation. GDP-l-fucose, the donor substrate for FUT8, is synthesized via two pathways: the de novo pathway and the salvage pathway. In the de novo pathway, d-glucose or d-mannose undergoes a series of enzymatic reactions to first produce GDP-mannose, which is then converted to GDP-l-fucose by the combined actions of GDP-mannose-4,6-dehydrogenase (GMD) and GDP-keto-6-deoxymannose 3,5-epimerase,4-reductase (also known as the FX protein). In the salvage pathway, free l-fucose from extracellular sources is recycled and transformed into GDP-l-fucose through the action of fucose-kinase and GDP-fucose-pyrophosphorylase. Once GDP-l-fucose is synthesized, it is transferred by FUT8 in the Golgi apparatus to the innermost GlcNAc (N-acetylglucosamine) residue of an N-glycan, forming an α-1,6 linkage, a process known as core fucosylation. This differs from terminal fucosylation, where fucose is added to the ends of glycan chains by other fucosyltransferases. Created with BioRender.Com. FUT8, fucosyltransferase 8; FX, GDP-keto-6-deoxymannose 3,5-epimerase,4-reductase; GMD, GDP-mannose-4,6-dehydrogenase
